Involvement of OGT in hepatic cellular stress
Biological Functions and Potential Therapeutic Significance of O-GlcNAcylation in Hepatic Cellular Stress and Liver Diseases. Zun Mao, et al. Cells. 2024 May;13(10). PMC11119800, F1

The involvement of OGT in hepatic cellular stress. (1) In the presence of adequate glucose, insulin activates the PI3K/AKT/mTOR pathway, leading to the phosphorylation of ULK1 on Ser757 to inhibit hepatic autophagy. In the deficiency of glucose, glucagon releases Ca2+ to activate CaMKII, leading to the phosphorylation of OGT, which can activate the AMPK-mediated phosphorylation of ULK1 on Ser317, Ser555, and Ser777 to promote hepatic autophagy. (2) O-GlcNAcylation can exert anti-apoptotic effects by inhibiting CHOP expression or promoting HSP27 expression. In ER stress, phosphorylated eIF2α is modified by O-GlcNAcylation to reduce CHOP expression and ultimately inhibit apoptosis. In contrast, O-GlcNAcylation modification can allow HSP27 to enter the nucleus, thus promoting HCC proliferation. (3) Phosphorylated RIPK3 recruits and phosphorylates MLKL, leading to necroptosis. O-GlcNAcylation promotes RIPK3 degradation and suppresses necroptosis. Similarly, O-GlcNAcylation of HNF4α also reduces self-phosphorylation to terminate LR. (4) OGT can activate AKT to help the survival of hepatocytes at a low temperature. AKT can increase Bcl-2 expression and maintain mitochondrial membrane integrity; it also can activate AS160, GSK3β, and PFKFB2 to promote glucose-related metabolism. (5) O-GlcNAcylation reduces the NRF2 activity induced by APAP, reduces GSH levels, and promotes liver injury

Possible Homo sapiens genes, matched automatically to the figure's text: OGT, ULK1, RIPK3, MTOR, MLKL, EIF2A, ELF2
